Organism: Mus musculus

Receptors in cell-cell communication lists:
Ccr10 (C-C chemokine receptor type 10): listed by OmniPath ligrecextra; stimulation

Ligand: Nat10
Protein name: RNA cytidine acetyltransferase